ModelSEED biochemistry: EC 3.6.1 (part 1 of 4)

299 reactions.

CTP diphosphohydrolase (diphosphate-forming) (rxn00367): H2O + CTP => PPi + CMP + H+. EC 3.6.1.-, 3.6.1.65, 3.6.1.8; dG'0 -11.5 +/- 0.7 kcal/mol (eQuilibrator); KEGG R00515; MetaCyc 3.6.1.19-RXN, RXN0-383; BiGG NTPP4; Rhea 27762, 27763, 27764, 27765; also called CTP pyrophosphohydrolase; Nucleoside triphosphate pyrophosphorylase (ctp); ctp pyrophosphorylase
ITP phosphohydrolase (rxn00513): H2O + ITP => Phosphate + H+ + IDP. EC 3.6.1.-, 3.6.1.15, 3.6.1.5; dG'0 -6.7 +/- 1.5 kcal/mol (dGPredictor); KEGG R00719; MetaCyc NUCLEOSIDE-TRIPHOSPHATASE-RXN, RXN0-5073; BiGG NTP10; Rhea 28330, 28331, 28332, 28333; also called ITP diphosphohydrolase; nucleoside-triphosphatase (ITP)
Inosine 5'-triphosphate pyrophosphohydrolase (rxn00514): H2O + ITP => PPi + H+ + IMP. EC 3.6.1.-, 3.6.1.19, 3.6.1.8; dG'0 -6.4 +/- 0.0 kcal/mol (openTECR); KEGG R00720; MetaCyc 3.6.1.19-RXN, RXN0-6382; BiGG ITPASE2, NTPP9; Rhea 29399, 29400, 29401, 29402; also called Nucleoside triphosphate pyrophosphorylase (itp)
GDP-mannose mannophosphohydrolase (rxn00639): H2O + GDP-mannose => 2 H+ + GMP + D-Mannose1-phosphate. EC 3.6.1.-, 3.6.1.21; dG'0 -10.1 +/- 1.6 kcal/mol (dGPredictor); KEGG R00881; MetaCyc RXN0-5108; BiGG GDPMNP; Rhea 27978, 27979, 27980, 27981; also called GDP-mannose phyrophosphatase; GDPmannose sugarphosphohydrolase
ADP-ribose ribophosphohydrolase (rxn00775): H2O + ADPribose => AMP + 2 H+ + ribose-5-phosphate. EC 3.6.1.-, 3.6.1.13, 3.6.1.21, 3.6.1.53; dG'0 -7.9 +/- 1.8 kcal/mol (dGPredictor); KEGG R01054; MetaCyc RXN-9925, RXN0-1441; BiGG ADPRDP; Rhea 10412, 10413, 10414, 10415; also called ADP-ribose diphosphatase; ADP-ribose phosphohydrolase; ADP-ribose pyrophosphatase; ADPR-PPase
2'-Deoxyguanosine 5'-triphosphate diphosphohydrolase (rxn01351): H2O + dGTP => PPi + H+ + dGMP. EC 3.6.1.-, 3.6.1.19; dG'0 -9.5 +/- 1.6 kcal/mol (dGPredictor); KEGG R01855; MetaCyc 3.6.1.19-RXN, RXN0-385; BiGG NTPP1; Rhea 28362, 28363, 28364, 28365; also called 2'-Deoxyguanosine 5'-triphosphate pyrophosphohydrolase; Nucleoside triphosphate pyrophosphorylase (dgtp); dgtp pyrophosphorylase
XTP pyrophosphohydrolase (rxn01962): H2O + XTP => PPi + H+ + XMP. EC 3.6.1.-, 3.6.1.19, 3.6.1.66; KEGG R02720; MetaCyc RXN0-1603; BiGG NTPP11, XTPASE; Rhea 28610, 28611, 28612, 28613; also called Nucleoside triphosphate pyrophosphorylase (xtp); XTP diphosphohydrolase (diphosphate-forming)
2'-Deoxyinosine-5'-triphosphate pyrophosphohydrolase (rxn02518): H2O + dITP => PPi + H+ + dIMP. EC 3.6.1.-, 3.6.1.19; dG'0 -9.5 +/- 1.6 kcal/mol (dGPredictor); KEGG R03531; MetaCyc RXN0-1602; BiGG NTPP10; Rhea 28342, 28343, 28344, 28345; also called Nucleoside triphosphate pyrophosphorylase (ditp); dITP diphosphohydrolase (diphosphate-forming)
R04621 (rxn03168): H2O + Dihydroneopterin phosphate => Phosphate + Dihydroneopterin. EC 3.6.1.-; dG'0 -3.6 +/- 0.3 kcal/mol (eQuilibrator); KEGG R04621; MetaCyc DIHYDRONEOPTERIN-MONO-P-DEPHOS-RXN; Rhea 25306, 25307, 25308, 25309; also called DNMPPA; Dihydroneopterinmonophosphatedephosphorylase
R04638 (rxn03173): H2O + 7,8-Dihydroneopterin 3'-triphosphate => PPi + H+ + Dihydroneopterin phosphate. EC 3.6.1.-, 3.6.1.67; dG'0 -9.5 +/- 1.6 kcal/mol (dGPredictor); KEGG R04638; MetaCyc H2NEOPTERINP3PYROPHOSPHOHYDRO-RXN; Rhea 25302, 25303, 25304, 25305; also called DNTPPA; Dihydroneopterintriphosphatepyrophosphatase
rxn07078 (rxn07078): Phosphate => H2O + ATP. EC 3.6.1.-; dG'0 -334.2 +/- 1.6 kcal/mol (dGPredictor); not balanced as written (MI:C:-10/H:-13/N:-5/O:-10/P:-2|CI:2)
RXN0-5074.c (rxn09012): H2O + XTP => Phosphate + H+ + XDP. EC 3.6.1.-, 3.6.1.15; dG'0 -7.6 +/- 0.4 kcal/mol (eQuilibrator); MetaCyc RXN0-5074; BiGG NTP12; Rhea 28406, 28407, 28408, 28409; also called nucleoside-triphosphatase (XTP)
RXN0-384.c (rxn09013): H2O + dATP => PPi + H+ + dAMP. EC 3.6.1.-; dG'0 -9.9 +/- 1.5 kcal/mol (dGPredictor); MetaCyc 3.6.1.19-RXN, RXN0-384; BiGG NTPP5; Rhea 28334, 28335, 28336, 28337; also called Nucleoside triphosphate pyrophosphorylase (datp); datp pyrophosphorylase
RXN0-5107.c (rxn09014): H2O + TTP => PPi + H+ + dTMP. EC 3.6.1.-; dG'0 -10.6 +/- 0.7 kcal/mol (eQuilibrator); MetaCyc 3.6.1.19-RXN, RXN0-5107; BiGG NTPP7; Rhea 28534, 28535, 28536, 28537; also called Nucleoside triphosphate pyrophosphorylase (dttp); dttp pyrophosphorylase
ADP-ribose ribophosphohydrolase (rxn14038): H2O + ADPribose => AMP + 2 H+ + ribose-5-phosphate. EC 3.6.1.-, 3.6.1.13, 3.6.1.21, 3.6.1.53; dG'0 -7.9 +/- 1.8 kcal/mol (dGPredictor); KEGG R01054; MetaCyc RXN-9925, RXN0-1441; BiGG ADPRDP; Rhea 10412, 10413, 10414, 10415; also called ADP-ribose diphosphatase; ADP-ribose phosphohydrolase; ADP-ribose pyrophosphatase; ADPR-PPase; obsolete duplicate of rxn00775, rxn28560
RXN-11027.c (rxn21321): H2O + (2Z,6Z,10Z,14Z,18Z,22Z,26Z,30Z,34E)-Decaprenyl diphosphate => Phosphate + H+ + Decaprenol phosphate. EC 3.6.1.-; dG'0 -6.7 +/- 1.5 kcal/mol (dGPredictor); MetaCyc RXN-11027
RXN-11397.c (rxn21780): H2O + 8-oxo-GTP => PPi + 8-oxo-GMP. EC 3.6.1.-; MetaCyc RXN-11397; Rhea 67616, 67617, 67618, 67619
farnesyl diphosphate phosphatase (rxn22130): H2O + Farnesyldiphosphate => Phosphate + H+ + trans,trans-Farnesyl phosphate. EC 3.6.1.-, 3.6.1.68; dG'0 -6.7 +/- 1.5 kcal/mol (dGPredictor); MetaCyc RXN-11776; Rhea 48128, 48129, 48130, 48131
RXN-12358.c (rxn22817): H2O + 7,8-dihydro-D-neopterin 2'-phosphate => Phosphate + Dihydroneopterin. EC 3.6.1.-; dG'0 -4.6 +/- 0.4 kcal/mol (eQuilibrator); MetaCyc RXN-12358
RXN0-2604.c (rxn26018): DNA-with-Holiday-Junctions <=> DNA-Segment-Placeholder. EC 3.6.1.-; MetaCyc RXN0-2604; not balanced as written (CPDFORMERROR)
RXN0-5510.c (rxn26354): H2O + mRNAs <=> PPi + mRNAs-with-5-monophosphate. EC 3.6.1.-; MetaCyc RXN0-5510; not balanced as written (CPDFORMERROR)
RXN0-6957.c (rxn26469): H2O + 2-Hydroxy-dATP => PPi + H+ + 2-hydroxydeoxyadenosine 5'-monophosphate. EC 3.6.1.-; MetaCyc RXN0-6957
ADP-ribose pyrophosphatase (rxn28560): H2O + ADPribose => AMP + 2 H+ + ribose-5-phosphate. EC 3.6.1.-, 3.6.1.13, 3.6.1.21, 3.6.1.53; dG'0 -7.9 +/- 1.8 kcal/mol (dGPredictor); KEGG R01054; MetaCyc RXN-9925, RXN0-1441; BiGG ADPRDP; Rhea 10412, 10413, 10414, 10415; also called ADP-ribose diphosphatase; ADP-ribose phosphohydrolase; ADP-ribose ribophosphohydrolase; ADPR-PPase; obsolete duplicate of rxn00775, rxn14038
3.6.1.17-RXN (rxn30588): GppppG => GTP + GMP. EC 3.6.1.17-; not balanced as written (MI:O:1|CI:-2)
DIHYDRONEOPTERIN-MONO-P-DEPHOS-RXN (rxn30654): H2O + Dihydroneopterin phosphate => Phosphate + Dihydroneopterin. EC 3.6.1.-; dG'0 -3.6 +/- 0.3 kcal/mol (eQuilibrator); KEGG R04621; MetaCyc DIHYDRONEOPTERIN-MONO-P-DEPHOS-RXN; Rhea 25306, 25307, 25308, 25309; also called DNMPPA; Dihydroneopterinmonophosphatedephosphorylase; obsolete duplicate of rxn03168
Inosine 5'-triphosphate pyrophosphohydrolase (rxn32143): H2O + ITP => PPi + H+ + IMP. EC 3.6.1.-, 3.6.1.19, 3.6.1.8; dG'0 -6.4 +/- 0.0 kcal/mol (openTECR); KEGG R00720; MetaCyc 3.6.1.19-RXN, RXN0-6382; BiGG ITPASE2, NTPP9; Rhea 29399, 29400, 29401, 29402; also called Nucleoside triphosphate pyrophosphorylase (itp); obsolete duplicate of rxn00514, rxn32148
Inosine 5'-triphosphate pyrophosphohydrolase (rxn32148): H2O + ITP => PPi + H+ + IMP. EC 3.6.1.-, 3.6.1.19, 3.6.1.8; dG'0 -6.4 +/- 0.0 kcal/mol (openTECR); KEGG R00720; MetaCyc 3.6.1.19-RXN, RXN0-6382; BiGG ITPASE2, NTPP9; Rhea 29399, 29400, 29401, 29402; also called Nucleoside triphosphate pyrophosphorylase (itp); obsolete duplicate of rxn00514, rxn32143
RXN0-384 (rxn32714): H2O + dATP => PPi + H+ + dAMP. EC 3.6.1.-; dG'0 -9.9 +/- 1.5 kcal/mol (dGPredictor); MetaCyc 3.6.1.19-RXN, RXN0-384; BiGG NTPP5; Rhea 28334, 28335, 28336, 28337; also called Nucleoside triphosphate pyrophosphorylase (datp); datp pyrophosphorylase; obsolete duplicate of rxn09013
2'-Deoxyguanosine 5'-triphosphate diphosphohydrolase (rxn32974): H2O + dGTP => PPi + H+ + dGMP. EC 3.6.1.-, 3.6.1.19; dG'0 -9.5 +/- 1.6 kcal/mol (dGPredictor); KEGG R01855; MetaCyc 3.6.1.19-RXN, RXN0-385; BiGG NTPP1; Rhea 28362, 28363, 28364, 28365; also called 2'-Deoxyguanosine 5'-triphosphate pyrophosphohydrolase; Nucleoside triphosphate pyrophosphorylase (dgtp); dgtp pyrophosphorylase; obsolete duplicate of rxn01351
Dihydroneopterin Dephosphorylase (rxn33970): 2 H2O + Dihydroneopterin phosphate <=> Phosphate + PPi + 7,8-Duhydro-D-neopterin. EC 3.6.1.-; not balanced as written (CPDFORMERROR)
unnamed reaction (rxn40829): H2O + CPD-21398 <=> Phosphate + H+ + Protein-L-Aspartates. EC 3.6.1.-; MetaCyc RXN-19780
unnamed reaction (rxn44179): H2O + UDP-N-acetyl-tunicaminyl-uracil => UDP + H+ + N-acetyl-tunicaminyl-uracil. EC 3.6.1.M1; dG'0 -5.1 +/- 0.4 kcal/mol (eQuilibrator); MetaCyc RXN-18071
diphosphate phosphohydrolase (rxn00001): H2O + PPi => 2 Phosphate + H+. EC 3.6.1.1; dG'0 -3.5 +/- 0.9 kcal/mol (openTECR); KEGG R00004; MetaCyc INORGPYROPHOSPHAT-RXN; BiGG IPP1, PPA, PPA_1, PPAm; Rhea 24576, 24577, 24578, 24579; also called Inorganic diphosphatase; Inorganic pyrophosphatase; Pyrophosphate phosphohydrolase; inorganic diphosphatase
Triphosphate phosphohydrolase (rxn00106): H2O + Triphosphate => Phosphate + PPi + H+. EC 3.6.1.1, 3.6.1.25; dG'0 -6.3 +/- 2.1 kcal/mol (dGPredictor); KEGG R00138; MetaCyc TRIPHOSPHATASE-RXN; BiGG PPA2; Rhea 14157, 14158, 14159, 14160; also called inorganic triphosphatase; triphosphatase
INORGPYROPHOSPHAT-RXN.d (rxn27946): H2O + PPi => 2 Phosphate + H+. EC 3.6.1.1; dG'0 -3.5 +/- 0.9 kcal/mol (openTECR); KEGG R00004; MetaCyc INORGPYROPHOSPHAT-RXN; BiGG IPP1, PPA, PPA_1, PPAm; Rhea 24576, 24577, 24578, 24579; also called Diphosphate phosphohydrolase; Inorganic diphosphatase; Inorganic pyrophosphatase; Pyrophosphate phosphohydrolase; obsolete duplicate of rxn00001, rxn27947, rxn27948, rxn32487, rxn38157, rxn38158
Inorganic diphosphatase (rxn27947): H2O + PPi => 2 Phosphate + H+. EC 3.6.1.1; dG'0 -3.5 +/- 0.9 kcal/mol (openTECR); KEGG R00004; MetaCyc INORGPYROPHOSPHAT-RXN; BiGG IPP1, PPA, PPA_1, PPAm; Rhea 24576, 24577, 24578, 24579; also called Diphosphate phosphohydrolase; Inorganic pyrophosphatase; Pyrophosphate phosphohydrolase; diphosphate phosphohydrolase; obsolete duplicate of rxn00001, rxn27946, rxn27948, rxn32487, rxn38157, rxn38158
Inorganic diphosphatase (rxn27948): H2O + PPi => 2 Phosphate + H+. EC 3.6.1.1; dG'0 -3.5 +/- 0.9 kcal/mol (openTECR); KEGG R00004; MetaCyc INORGPYROPHOSPHAT-RXN; BiGG IPP1, PPA, PPA_1, PPAm; Rhea 24576, 24577, 24578, 24579; also called Diphosphate phosphohydrolase; Inorganic pyrophosphatase; Pyrophosphate phosphohydrolase; diphosphate phosphohydrolase; obsolete duplicate of rxn00001, rxn27946, rxn27947, rxn32487, rxn38157, rxn38158
Inorganic pyrophosphatase (rxn32487): H2O + PPi => 2 Phosphate + H+. EC 3.6.1.1; dG'0 -3.5 +/- 0.9 kcal/mol (openTECR); KEGG R00004; MetaCyc INORGPYROPHOSPHAT-RXN; BiGG IPP1, PPA, PPA_1, PPAm; Rhea 24576, 24577, 24578, 24579; also called Diphosphate phosphohydrolase; Inorganic diphosphatase; Pyrophosphate phosphohydrolase; diphosphate phosphohydrolase; obsolete duplicate of rxn00001, rxn27946, rxn27947, rxn27948, rxn38157, rxn38158
INORGPYROPHOSPHAT-RXN.e (rxn38157): H2O + PPi => 2 Phosphate + H+. EC 3.6.1.1; dG'0 -3.5 +/- 0.9 kcal/mol (openTECR); KEGG R00004; MetaCyc INORGPYROPHOSPHAT-RXN; BiGG IPP1, PPA, PPA_1, PPAm; Rhea 24576, 24577, 24578, 24579; also called Diphosphate phosphohydrolase; Inorganic diphosphatase; Inorganic pyrophosphatase; Pyrophosphate phosphohydrolase; obsolete duplicate of rxn00001, rxn27946, rxn27947, rxn27948, rxn32487, rxn38158
INORGPYROPHOSPHAT-RXN.n (rxn38158): H2O + PPi => 2 Phosphate + H+. EC 3.6.1.1; dG'0 -3.5 +/- 0.9 kcal/mol (openTECR); KEGG R00004; MetaCyc INORGPYROPHOSPHAT-RXN; BiGG IPP1, PPA, PPA_1, PPAm; Rhea 24576, 24577, 24578, 24579; also called Diphosphate phosphohydrolase; Inorganic diphosphatase; Inorganic pyrophosphatase; Pyrophosphate phosphohydrolase; obsolete duplicate of rxn00001, rxn27946, rxn27947, rxn27948, rxn32487, rxn38157
Trimetaphosphate hydrolase (rxn01813): H2O + Trimetaphosphate => H+ + Triphosphate. EC 3.6.1.2; KEGG R02504; MetaCyc TRIMETAPHOSPHATASE-RXN; BiGG TMPHi; Rhea 11088, 11089, 11090, 11091; also called inorganic trimetaphosphatase; trimetaphosphatase
ATP diphosphohydrolase (phosphate-forming) (rxn00061): 2 H2O + ATP => 2 Phosphate + AMP + 2 H+. EC 3.6.1.5; dG'0 -13.7 +/- 1.5 kcal/mol (dGPredictor); KEGG R00085; MetaCyc APYRASE-RXN; BiGG ATPH1; Rhea 20988, 20989, 20990, 20991; also called ADPase; ATP diphosphohydrolase; ATP diphosphohydrolase [ambiguous]; ATP-diphosphatase
ADP phosphohydrolase (rxn00092): H2O + ADP => Phosphate + AMP + H+. EC 3.6.1.5; dG'0 -6.7 +/- 1.5 kcal/mol (dGPredictor); KEGG R00122; MetaCyc NUCLEOSIDE-DIPHOSPHATASE-RXN, RXN-10862; BiGG NDP1; Rhea 61436, 61437, 61438, 61439; also called nucleoside-diphosphatase (ADP)
UDP phosphohydrolase (rxn00116): H2O + UDP => Phosphate + H+ + UMP. EC 3.6.1.5, 3.6.1.6; dG'0 -6.5 +/- 1.5 kcal/mol (dGPredictor); KEGG R00155; MetaCyc NUCLEOSIDE-DIPHOSPHATASE-RXN, RXN-12197; BiGG NDP7; Rhea 64876, 64877, 64878, 64879; also called UDP diphosphohydrolase; nucleoside-diphosphatase (UDP); nucleoside-diphosphate phosphohydrolase
CDP phosphohydrolase (rxn00366): H2O + CDP => Phosphate + CMP + H+. EC 3.6.1.5, 3.6.1.6; dG'0 -6.5 +/- 1.5 kcal/mol (dGPredictor); KEGG R00514; MetaCyc NUCLEOSIDE-DIPHOSPHATASE-RXN, RXN-12198; Rhea 64880, 64881, 64882, 64883; also called CDP diphosphohydrolase; nucleoside-diphosphate phosphohydrolase
IDP phosphohydrolase (rxn00706): H2O + IDP <=> Phosphate + H+ + IMP. EC 3.6.1.5, 3.6.1.6, 3.6.1.64; dG'0 -6.5 +/- 1.5 kcal/mol (dGPredictor); KEGG R00961; MetaCyc NUCLEOSIDE-DIPHOSPHATASE-RXN, RXN-14003; Rhea 35207, 35208, 35209, 35210; also called ADPase; CDPase; GDPase; IDP diphosphohydrolase
dTDP phosphohydrolase (rxn01511): H2O + dTDP => Phosphate + H+ + dTMP. EC 3.6.1.5, 3.6.1.6; dG'0 -6.5 +/- 1.5 kcal/mol (dGPredictor); KEGG R02092; MetaCyc NUCLEOSIDE-DIPHOSPHATASE-RXN, RXN-14213; Rhea 64960, 64961, 64962, 64963; also called ADPase; CDPase; GDPase; IDPase
ATP diphosphohydrolase (phosphate-forming) (rxn13414): 2 H2O + UTP => 2 Phosphate + 2 H+ + UMP. EC 3.6.1.5; dG'0 -13.3 +/- 1.6 kcal/mol (dGPredictor); MetaCyc RXN-12199; BiGG UTPH1; Rhea 64896, 64897, 64898, 64899; also called UTP diphosphohydrolase
ATP diphosphohydrolase (phosphate-forming) (rxn22519): 2 H2O + CTP => 2 Phosphate + CMP + 2 H+. EC 3.6.1.5; dG'0 -15.5 +/- 0.7 kcal/mol (eQuilibrator); MetaCyc RXN-12200; Rhea 64908, 64909, 64910, 64911
Apyrase (rxn27710): 2 H2O + ATP => 2 Phosphate + AMP + 2 H+. EC 3.6.1.5; dG'0 -13.7 +/- 1.5 kcal/mol (dGPredictor); KEGG R00085; MetaCyc APYRASE-RXN; BiGG ATPH1; Rhea 20988, 20989, 20990, 20991; also called ADPase; ATP diphosphohydrolase; ATP diphosphohydrolase (phosphate-forming); ATP diphosphohydrolase [ambiguous]; obsolete duplicate of rxn00061
ADP phosphohydrolase (rxn33337): H2O + ADP => Phosphate + AMP + H+. EC 3.6.1.5; dG'0 -6.7 +/- 1.5 kcal/mol (dGPredictor); KEGG R00122; MetaCyc NUCLEOSIDE-DIPHOSPHATASE-RXN, RXN-10862; BiGG NDP1; Rhea 61436, 61437, 61438, 61439; also called nucleoside-diphosphatase (ADP); obsolete duplicate of rxn00092
IDP phosphohydrolase (rxn33662): H2O + IDP <=> Phosphate + H+ + IMP. EC 3.6.1.5, 3.6.1.6, 3.6.1.64; dG'0 -6.5 +/- 1.5 kcal/mol (dGPredictor); KEGG R00961; MetaCyc NUCLEOSIDE-DIPHOSPHATASE-RXN, RXN-14003; Rhea 35207, 35208, 35209, 35210; also called ADPase; CDPase; GDPase; IDP diphosphohydrolase; obsolete duplicate of rxn00706, rxn33663
IDP phosphohydrolase (rxn33663): H2O + IDP <=> Phosphate + H+ + IMP. EC 3.6.1.5, 3.6.1.6, 3.6.1.64; dG'0 -6.5 +/- 1.5 kcal/mol (dGPredictor); KEGG R00961; MetaCyc NUCLEOSIDE-DIPHOSPHATASE-RXN, RXN-14003; Rhea 35207, 35208, 35209, 35210; also called ADPase; CDPase; GDPase; IDP diphosphohydrolase; obsolete duplicate of rxn00706, rxn33662
Apyrase (rxn33892): 2 H2O + ATP => 2 PPi + AMP. EC 3.6.1.5; dG'0 -438.5 +/- 1.6 kcal/mol (dGPredictor); not balanced as written (MI:H:-2/O:6/P:2|CI:-4)
Nucleoside-diphosphate phosphohydrolase (rxn05813): H2O + NDP <=> Phosphate + Nucleotide. EC 3.6.1.6; KEGG R00329; not balanced as written (CPDFORMERROR)
NDPase (rxn09517): H2O + dGDP => Phosphate + H+ + dGMP. EC 3.6.1.6; dG'0 -6.5 +/- 1.5 kcal/mol (dGPredictor); MetaCyc NUCLEOSIDE-DIPHOSPHATASE-RXN, RXN-14218; BiGG NDP4; Rhea 64940, 64941, 64942, 64943; also called ADPase; CDPase; GDPase; IDPase
NDPase (rxn20462): H2O + Nucleoside-Diphosphates <=> Phosphate + 2 H+ + Nucleoside-Monophosphates. EC 3.6.1.6; MetaCyc NUCLEOSIDE-DIPHOSPHATASE-RXN; also called ADPase; CDPase; GDPase; IDPase
NDPase (rxn36934): H2O + dADP => Phosphate + H+ + dAMP. EC 3.6.1.6; dG'0 -6.7 +/- 1.5 kcal/mol (dGPredictor); MetaCyc NUCLEOSIDE-DIPHOSPHATASE-RXN, RXN-14215; Rhea 64928, 64929, 64930, 64931; also called ADPase; CDPase; GDPase; IDPase
NDPase (rxn36935): H2O + dUDP => Phosphate + H+ + dUMP. EC 3.6.1.6; dG'0 -6.5 +/- 1.5 kcal/mol (dGPredictor); MetaCyc NUCLEOSIDE-DIPHOSPHATASE-RXN, RXN-14220; Rhea 64972, 64973, 64974, 64975; also called ADPase; CDPase; GDPase; IDPase
Acetyl phosphate phosphohydrolase (rxn00227): H2O + Acetylphosphate => Phosphate + Acetate + H+. EC 3.6.1.7; dG'0 -9.4 +/- 0.2 kcal/mol (eQuilibrator); KEGG R00317; BiGG ACYP_2; also called Acylphosphatase; acylphosphatase (2)
Benzoyl phosphate phosphohydrolase (rxn01034): H2O + Benzoyl phosphate => Phosphate + H+ + Benzoate. EC 3.6.1.7; dG'0 -12.0 +/- 0.4 kcal/mol (eQuilibrator); KEGG R01421
3-Phospho-D-glyceroyl phosphate phosphohydrolase (rxn01103): H2O + 1,3-Bisphospho-D-glycerate => Phosphate + H+ + 3-Phosphoglycerate. EC 3.6.1.7; dG'0 -10.9 +/- 0.1 kcal/mol (eQuilibrator); KEGG R01515; BiGG ACYP; also called Acylphosphatase
Acyl phosphate phosphohydrolase (rxn05854): H2O + Acyl phosphate <=> Phosphate + Carboxylic acid. EC 3.6.1.7; KEGG R00539
Ho 1-3 (rxn19069): H2O + Acyl-Phosphates <=> Phosphate + Carboxylates. EC 3.6.1.7; MetaCyc ACYLPHOSPHATASE-RXN; also called 1,3-diphosphoglycerate phosphatase; GP 1-3; acetic phosphatase; acetylphosphatase
Acetyl phosphate phosphohydrolase (rxn32635): H2O + Acetylphosphate => Phosphate + Acetate + H+. EC 3.6.1.7; dG'0 -9.4 +/- 0.2 kcal/mol (eQuilibrator); KEGG R00317; BiGG ACYP_2; also called Acylphosphatase; acylphosphatase (2); obsolete duplicate of rxn00227, rxn34196
Acylphosphatase (rxn34191): H2O + 1,3-Bisphospho-D-glycerate => Phosphate + H+ + 3-Phosphoglycerate. EC 3.6.1.7; dG'0 -10.9 +/- 0.1 kcal/mol (eQuilibrator); KEGG R01515; BiGG ACYP; also called 3-Phospho-D-glyceroyl phosphate phosphohydrolase; obsolete duplicate of rxn01103
Acylphosphatase (rxn34196): H2O + Acetylphosphate => Phosphate + Acetate + H+. EC 3.6.1.7; dG'0 -9.4 +/- 0.2 kcal/mol (eQuilibrator); KEGG R00317; BiGG ACYP_2; also called Acetyl phosphate phosphohydrolase; acylphosphatase (2); obsolete duplicate of rxn00227, rxn32635
ATP diphosphohydrolase (diphosphate-forming) (rxn00063): H2O + ATP => PPi + AMP + H+. EC 3.6.1.8; dG'0 -9.9 +/- 1.5 kcal/mol (dGPredictor); KEGG R00087; MetaCyc 3.6.1.19-RXN, ATP-PYROPHOSPHATASE-RXN; BiGG NTPP6; Rhea 14245, 14246, 14247, 14248; also called ATP Pyrophosphatase; ATP diphosphatase; ATP diphosphohydrolase [ambiguous]; ATP pyrophosphatase
ATP Pyrophosphatase (rxn33891): H2O + ATP => PPi + AMP + H+. EC 3.6.1.8; dG'0 -9.9 +/- 1.5 kcal/mol (dGPredictor); KEGG R00087; MetaCyc 3.6.1.19-RXN, ATP-PYROPHOSPHATASE-RXN; BiGG NTPP6; Rhea 14245, 14246, 14247, 14248; also called ATP diphosphatase; ATP diphosphohydrolase (diphosphate-forming); ATP diphosphohydrolase [ambiguous]; ATP pyrophosphohydrolase; obsolete duplicate of rxn00063
3'-phosphoadenylyl-sulfate sulfohydrolase (rxn00359): H2O + 3-phosphoadenylylsulfate => Adenosine 3-5-bisphosphate + Sulfate + 2 H+. EC 3.6.1.9, 3.6.2.2; dG'0 -21.9 +/- 1.6 kcal/mol (dGPredictor); KEGG R00507; MetaCyc PHOSPHOADENYLYLSULFATASE-RXN; Rhea 11232, 11233, 11234, 11235; also called 3'-Phosphoadenylylsulfate nucleotidohydrolase; 3'-phosphoadenylyl-sulfate nucleotidohydrolase; 3'-phosphoadenylyl-sulfate sulfohydrolase;; 3'-phosphoadenylylsulfate sulfohydrolase
Dephospho-CoA nucleotidohydrolase (rxn02176): H2O + Dephospho-CoA => AMP + 2 H+ + Phosphopantetheine. EC 3.6.1.9; KEGG R03036
dinucleotide nucleotidohydrolase (rxn05763): H2O + Dinucleotide <=> 2 H+ + 2 Mononucleotide. EC 3.6.1.9; KEGG R00056
nucleotide pyrophosphatase (rxn20467): H2O + Dinucleotide-Nucleic-Acid <=> 2 H+ + 2 Nucleoside-Monophosphates. EC 3.6.1.9; MetaCyc NUCLEOTIDE-PYROPHOSPHATASE-RXN; also called dinucleotide nucleotidohydrolase; nucleotide diphosphatase; nucleotide-sugar pyrophosphatase; not balanced as written (MI:H:2/O:3/P:1/R:-2|CI:-1)
3'-phosphoadenylyl-sulfate sulfohydrolase; (rxn32779): H2O + 3-phosphoadenylylsulfate => Adenosine 3-5-bisphosphate + Sulfate + 2 H+. EC 3.6.1.9, 3.6.2.2; dG'0 -21.9 +/- 1.6 kcal/mol (dGPredictor); KEGG R00507; MetaCyc PHOSPHOADENYLYLSULFATASE-RXN; Rhea 11232, 11233, 11234, 11235; also called 3'-Phosphoadenylylsulfate nucleotidohydrolase; 3'-phosphoadenylyl-sulfate nucleotidohydrolase; 3'-phosphoadenylyl-sulfate sulfohydrolase; 3'-phosphoadenylylsulfate sulfohydrolase; obsolete duplicate of rxn00359
Polyphosphate polyphosphohydrolase (rxn05757): H2O + Polyphosphate <=> Oligophosphate. EC 3.6.1.10; not balanced as written (MI:H:-2/O:6/P:2|CI:-4)
polyphosphate polyphosphohydrolase (rxn15000): H2O + (Phosphate)n <=> 2 Oligophosphate. EC 3.6.1.10; KEGG R00001; not balanced as written (MI:H:-1/O:9/P:3|CI:-4)
polyphosphatase (rxn19650): H2O + Polyphosphates <=> OLIGOPHOSPHATE. EC 3.6.1.10; MetaCyc ENDOPOLYPHOSPHATASE-RXN; also called endopolyphosphatase; metaphosphatase; polymetaphosphatase; polyphosphate depolymerase; not balanced as written (MI:H:-2/O:-4/P:-1|CI:1)
guanosine 3'-diphosphate 5'-triphosphate 5'-phosphohydrolase (rxn02449): H2O + Guanosine 5'-triphosphate,3'-diphosphate => Phosphate + H+ + Guanosine 3',5'-bis(diphosphate). EC 3.6.1.11, 3.6.1.40; dG'0 -6.7 +/- 1.5 kcal/mol (dGPredictor); KEGG R03409; MetaCyc PPPGPPHYDRO-RXN; BiGG EPPP2, GDPT, GTPDPDP; Rhea 13073, 13074, 13075, 13076; also called Guanosine 3'-diphosphate 5'-triphosphate; Guanosine-5'-triphosphate,3'-diphosphate pyrophosphatase; guanosine 5'-triphosphate 3'-diphosphate 5'-phosphatase; guanosine 5'-triphosphate-3'-diphosphate 5'-phosphohydrolase
Polyphosphate phosphohydrolase (rxn15388): H2O + (Phosphate)n <=> Phosphate. EC 3.6.1.11; KEGG R03042; BiGG EPPP; also called exopolyphosphatase; not balanced as written (MI:H:-2/O:-7/P:-2|CI:2)
Guanosine-5'-triphosphate,3'-diphosphate pyrophosphatase (rxn33412): H2O + Guanosine 5'-triphosphate,3'-diphosphate => Phosphate + H+ + Guanosine 3',5'-bis(diphosphate). EC 3.6.1.11, 3.6.1.40; dG'0 -6.7 +/- 1.5 kcal/mol (dGPredictor); KEGG R03409; MetaCyc PPPGPPHYDRO-RXN; BiGG EPPP2, GDPT, GTPDPDP; Rhea 13073, 13074, 13075, 13076; also called Guanosine 3'-diphosphate 5'-triphosphate; Guanosine 3'-diphosphate 5'-triphosphate 5'-phosphohydrolase; guanosine 3'-diphosphate 5'-triphosphate 5'-phosphohydrolase; guanosine 5'-triphosphate 3'-diphosphate 5'-phosphatase; obsolete duplicate of rxn02449
dCDP nucleotidohydrolase (rxn01221): H2O + dCDP => Phosphate + H+ + dCMP. EC 3.6.1.12, 3.6.1.6; dG'0 -6.5 +/- 1.5 kcal/mol (dGPredictor); KEGG R01667; MetaCyc NUCLEOSIDE-DIPHOSPHATASE-RXN, RXN-14187; Rhea 64952, 64953, 64954, 64955; also called ADPase; CDPase; GDPase; IDPase
dCTP nucleotidohydrolase (rxn01222): H2O + dCTP => PPi + H+ + dCMP. EC 3.6.1.12, 3.6.1.65, 3.6.1.9; dG'0 -9.5 +/- 1.6 kcal/mol (dGPredictor); KEGG R01668; MetaCyc 3.6.1.19-RXN, DCTP-PYROPHOSPHATASE-RXN; BiGG NTPP3; Rhea 22636, 22637, 22638, 22639; also called Nucleoside triphosphate pyrophosphorylase (dctp); dCTP diphosphatase; dCTP pyrophosphatase; dCTPase
Adenosine-tetraphosphate phosphohydrolase (rxn00098): H2O + Adenosine tetraphosphate => ATP + Phosphate + H+. EC 3.6.1.14; dG'0 -7.1 +/- 1.5 kcal/mol (dGPredictor); KEGG R00128; MetaCyc ADENOSINE-TETRAPHOSPHATASE-RXN; Rhea 24500, 24501, 24502, 24503; also called adenosine-tetraphosphatase
Inosine 5'-tetraphosphate phosphohydrolase (rxn00516): H2O + Inosine 5'-tetraphosphate => Phosphate + H+ + ITP. EC 3.6.1.14; dG'0 -9.6 +/- 2.1 kcal/mol (dGPredictor); KEGG R00723
RXN-10970.c (rxn21269): H2O + Adenosine 5'-pentaphosphate => Phosphate + H+ + Adenosine tetraphosphate. EC 3.6.1.14; dG'0 -7.1 +/- 1.5 kcal/mol (dGPredictor); MetaCyc RXN-10970
ATP phosphohydrolase (rxn00062): H2O + ATP => ADP + Phosphate + H+. EC 3.6.1.15, 3.6.1.3, 3.6.1.5, 3.6.1.8, 3.6.3.1, 3.6.3.10, 3.6.3.11, 3.6.3.12, 3.6.3.14, 3.6.3.15, 3.6.3.16, 3.6.3.17, 3.6.3.18, 3.6.3.19, 3.6.3.2, 3.6.3.20, 3.6.3.21, 3.6.3.22, 3.6.3.23, 3.6.3.24, 3.6.3.25, 3.6.3.26, 3.6.3.27, 3.6.3.28, 3.6.3.29, 3.6.3.3, 3.6.3.30, 3.6.3.31, 3.6.3.32, 3.6.3.33, 3.6.3.34, 3.6.3.35, 3.6.3.36, 3.6.3.37, 3.6.3.38, 3.6.3.39, 3.6.3.4, 3.6.3.40, 3.6.3.41, 3.6.3.42, 3.6.3.43, 3.6.3.44, 3.6.3.46, 3.6.3.47, 3.6.3.48, 3.6.3.49, 3.6.3.5, 3.6.3.50, 3.6.3.51, 3.6.3.52, 3.6.3.53, 3.6.3.54, 3.6.3.55, 3.6.3.6, 3.6.3.7, 3.6.3.8, 3.6.3.9, 3.6.4.1, 3.6.4.10, 3.6.4.11, 3.6.4.12, 3.6.4.13, 3.6.4.2, 3.6.4.3, 3.6.4.4, 3.6.4.5, 3.6.4.6, 3.6.4.7, 3.6.4.8, 3.6.4.9, 5.6.1.c, 5.6.1.d, 5.6.1.f, 5.6.1.g, 7.3.2.a, 7.3.2.f, 7.5.2.h, 7.5.2.j, 7.5.2.l, 7.6.2.c, 7.6.2.f; dG'0 -6.2 +/- 0.0 kcal/mol (openTECR); KEGG R00086, R10531; MetaCyc 3.6.3.11-RXN, 3.6.4.1-RXN, 3.6.4.11-RXN, 3.6.4.2-RXN, 3.6.4.3-RXN, 3.6.4.4-RXN; BiGG ATPM, ATPOBJ, FATP, NTP1, U214; Rhea 13065, 13066, 13067, 13068; also called ATP maintanence; ATP maintenance requirement; ATP maintenance requirment; ATP phosphohydrolase (protein-secreting)
UTP phosphohydrolase (rxn00120): H2O + UTP => Phosphate + UDP + H+. EC 3.6.1.15, 3.6.1.39, 3.6.1.5; dG'0 -6.7 +/- 1.5 kcal/mol (dGPredictor); KEGG R00159; MetaCyc NUCLEOSIDE-TRIPHOSPHATASE-RXN, RXN-12196; BiGG NTP7; Rhea 64900, 64901, 64902, 64903; also called nucleoside-triphosphatase (UTP); unspecific diphosphate phosphohydrolase
GTP phosphohydrolase (rxn00241): H2O + GTP => Phosphate + GDP + H+. EC 3.6.1.15, 3.6.1.5, 3.6.5.1, 3.6.5.2, 3.6.5.3, 3.6.5.4, 3.6.5.5, 3.6.5.6; dG'0 -6.7 +/- 1.5 kcal/mol (dGPredictor); KEGG R00335; MetaCyc 3.6.5.1-RXN, 3.6.5.2-RXN, 3.6.5.3-RXN, 3.6.5.4-RXN, 3.6.5.5-RXN, 3.6.5.6-RXN; BiGG NTP3, NTP3pp; Rhea 19669, 19670, 19671, 19672; also called GTP phosphohydrolase (cell-regulating); GTP phosphohydrolase (signalling); GTP phosphohydrolase (vesicle-releasing); heterotrimeric G-protein GTPase
CTP phosphohydrolase (rxn00408): H2O + CTP => Phosphate + H+ + CDP. EC 3.6.1.15, 3.6.1.5; dG'0 -6.7 +/- 1.5 kcal/mol (dGPredictor); KEGG R00569; MetaCyc NUCLEOSIDE-TRIPHOSPHATASE-RXN, RXN-12195; BiGG NTP5; Rhea 29387, 29388, 29389, 29390; also called CTP diphosphohydrolase; nucleoside-triphosphatase (CTP); unspecific diphosphate phosphohydrolase
Thiamin diphosphate phosphohydrolase (rxn00436): H2O + TPP <=> Phosphate + 2 H+ + Thiamine phosphate. EC 3.6.1.15; dG'0 -5.0 +/- 1.8 kcal/mol (dGPredictor); KEGG R00615; MetaCyc RXN0-3542; BiGG TDP; Rhea 27998, 27999, 28000, 28001; also called thiamin pyrophosphatase
dTTP nucleotidohydrolase (rxn01514): H2O + TTP => Phosphate + H+ + dTDP. EC 3.6.1.15, 3.6.1.39, 3.6.1.5; dG'0 -6.7 +/- 1.5 kcal/mol (dGPredictor); KEGG R02095; MetaCyc NUCLEOSIDE-TRIPHOSPHATASE-RXN, THYMIDINE-TRIPHOSPHATASE-RXN; BiGG NTP9, THTRIi; Rhea 19013, 19014, 19015, 19016; also called dTTPase; deoxythymidine-5'-triphosphatase; nucleoside-triphosphatase (dTTP); thymidine triphosphate nucleotidohydrolase
NTP phosphohydrolase (rxn01666): H2O + NTP <=> Phosphate + H+ + NDP. EC 3.6.1.15; KEGG R02319; Rhea 23680, 23681, 23682, 23683